MNXR107900: L-3-aminobutyryl-CoA ammonia-lyase

Reaction: (2E)-butenoyl-CoA + NH4(+) = (3S)-3-aminobutanoyl-CoA
Mass and charge balanced.
Compounds:
- (2E)-butenoyl-CoA (MNXM1363936; chebi:57332), C25H36N7O17P3S, charge -4, SMILES C/C=C/C(=O)SCCNC(=O)CCNC(=O)[C@H](O)C(C)(C)COP(=O)([O-])OP(=O)([O-])OC[C@H]1O[C@@H](N2C=NC3=C2N=CN=C3N)[C@H](O)[C@@H]1OP(=O)([O-])[O-]
- NH4(+) (MNXM729302; chebi:28938), H4N, charge 1, SMILES [H][N+]([H])([H])[H]
- (3S)-3-aminobutanoyl-CoA (MNXM734854; chebi:57366), C25H40N8O17P3S, charge -3, SMILES C[C@H]([NH3+])CC(=O)SCCNC(=O)CCNC(=O)[C@H](O)C(C)(C)COP(=O)([O-])OP(=O)([O-])OC[C@H]1O[C@@H](N2C=NC3=C2N=CN=C3N)[C@H](O)[C@@H]1OP(=O)([O-])[O-]
EC numbers: 4.3.1.14 (3-aminobutyryl-CoA ammonia-lyase)

The same reaction in each source database:
- KEGG R03030 (L-3-aminobutyryl-CoA ammonia-lyase): L-3-Aminobutyryl-CoA <=> Crotonoyl-CoA + Ammonia
- MetaCyc 4.3.1.14-RXN: (S)-3-aminobutanoyl-CoA => ammonium + crotonyl-CoA
- Rhea 10056: (3S)-3-aminobutanoyl-CoA = (2E)-butenoyl-CoA + NH4(+)
- ModelSEED rxn02170 (L-3-Aminobutyryl-CoA ammonia-lyase; R03030): L-3-Aminobutyryl-CoA = NH3 + Crotonyl-CoA
- ModelSEED rxn18959 (L-3-aminobutyryl-CoA ammonia-lyase (crotonoyl-CoA-forming); 3-aminobutyryl-CoA ammonia-lyase; 4.3.1.14-RXN.c; L-3-aminobutyryl-CoA ammonia-lyase; L-3-aminobutyryl-CoA deaminase): 3-Aminobutanoyl-CoA = NH3 + Crotonyl-CoA
- ModelSEED rxn46148: 3-Aminobutanoyl-CoA = Crotonyl-CoA + NH4+
- VMH 3ABUTCOAL: h + L-3-Aminobutyryl-CoA => Ammonium + crotonoyl-CoA(4-)
